Type: complex
Organism: Homo sapiens

Curated causal relations that act on it:
CASP9 (Caspase-9) is a component of [this complex].
  Evidence (PMID 29500231): The caspase-9 CARD has been thought to be principally involved in recruitment to the apoptosome, but its roles outside this interaction have yet to be uncovered. In this work, we show that the CARD is involved in physical interactions with the catalytic core of caspase-9 in the absence of the apoptosome; this interaction requires a properly formed caspase-9 active site.

Regulated entity: Caspase 9 complex
Identifier: SIGNOR-C229
Members: CASP9